PIGC (phosphatidylinositol glycan anchor biosynthesis, class C)
Signalling relations curated in SPIKE. Organism: Homo sapiens.

Interacts with: PIGA (IP) [PMID 16189514]; PIGQ (IP) [PMID 16189514]; PIGH (IP) [PMID 16189514]; ZHX1 (IP) [PMID 16169070, 16713569]